Organism: Homo sapiens

Components:
RPS17 (Small ribosomal subunit protein eS17, UniProt P08708)
RPSA (Small ribosomal subunit protein uS2, UniProt P08865)
RPS2 (Small ribosomal subunit protein uS5, UniProt P15880)
RPS3 (Small ribosomal subunit protein uS3, UniProt P23396)
RPS12 (Small ribosomal subunit protein eS12, UniProt P25398)
RPS19 (Small ribosomal subunit protein eS19, UniProt P39019)
RPS9 (Small ribosomal subunit protein uS4, UniProt P46781)
RPS5 (Small ribosomal subunit protein uS7, UniProt P46782)
RPS10 (Small ribosomal subunit protein eS10, UniProt P46783)
RPS20 (Small ribosomal subunit protein uS10, UniProt P60866)
RPS3A (Small ribosomal subunit protein eS1, UniProt P61247)
RPS7 (Small ribosomal subunit protein eS7, UniProt P62081)
RPS8 (Small ribosomal subunit protein eS8, UniProt P62241)
RPS15A (Small ribosomal subunit protein uS8, UniProt P62244)
RPS16 (Small ribosomal subunit protein uS9, UniProt P62249)
RPS14 (Small ribosomal subunit protein uS11, UniProt P62263)
RPS23 (Small ribosomal subunit protein uS12, UniProt P62266)
RPS18 (Small ribosomal subunit protein uS13, UniProt P62269)
RPS29 (Small ribosomal subunit protein uS14, UniProt P62273)
RPS13 (Small ribosomal subunit protein uS15, UniProt P62277)
RPS11 (Small ribosomal subunit protein uS17, UniProt P62280)
RPS6 (Small ribosomal subunit protein eS6, UniProt P62753)
RPS15 (Small ribosomal subunit protein uS19, UniProt P62841)
RPS24 (Small ribosomal subunit protein eS24, UniProt P62847)
RPS25 (Small ribosomal subunit protein eS25, UniProt P62851)
RPS26 (Small ribosomal subunit protein eS26, UniProt P62854)
RPS28 (Small ribosomal subunit protein eS28, UniProt P62857)
FAU (Ubiquitin-like FUBI-ribosomal protein eS30 fusion protein, UniProt P62861)
RPS27A (Ubiquitin-ribosomal protein eS31 fusion protein, UniProt P62979)
RPS21 (Small ribosomal subunit protein eS21, UniProt P63220)
RACK1 (Small ribosomal subunit protein RACK1, UniProt P63244)
RNA URS0000704D22_9606
one of RPS27 (Small ribosomal subunit protein eS27, UniProt P42677), RPS27L (Ribosomal protein eS27-like, UniProt Q71UM5)
one of RPS4X (Small ribosomal subunit protein eS4, X isoform, UniProt P62701)

Evidence: biological system reconstruction evidence based on inference from background scientific knowledge used in manual assertion (ECO:0005547)
References: PMID 30075139, PMID 25901680

Complex: 40S cytosolic small ribosomal subunit
Complex Portal accession: CPX-5223
Also called: SSU

Component of the ribosome, the site of protein biosynthesis resulting from translation of messenger RNA (mRNA). Acts as the decoding centre of the ribosome which brings mRNA and aminoacylated transfer (t)RNAs together, with the 16S ribosomal (r)RNA being required for the selection of the cognate tRNA.

Properties: The human ribosome (80S) has a molecular weight of 4.3 MDa: the large subunit (60S) (CPX-5183) consists of 28S, 5S and 5.8S rRNAs and 47 ribonucleproteins (RPs), while the small subunit (40S) possesses a single 18S rRNA chain and 33 RPs. Unlike yeast, in which the majority of RPs have paralogs due to genome duplications, only two of RPs have paralogs in humans. Some RP paralogs are shown to have different tissue specificity and, as in some case, to be mutual exclusive. Ribosome heterogeneity is not unique to the protein components of the ribosome: it can also occur at the level of rRNA. The rRNAs are encoded by multiple copies of ribosomal DNA (rDNA) on different chromosomes. Distinct rRNA usage has been suggested to correlate with different developmental stages. The core of the 40S subunit is formed by the 18S ribosomal RNA, whilst the ribosomal proteins create binding sites for the mRNA and the tRNA A-site, P-site and E-site. Whilst there is normally considered to be a single copy of each polymer in the mature ribosome, there is evidence that the composition can vary in response to physiological conditions, potentially altering the translational efficiency of distinct mRNAs.

Gene Ontology: cytoplasmic translation (GO:0002181); cytosolic small ribosomal subunit (GO:0022627); translation regulator activity (GO:0045182); cytoplasm (GO:0005737); tRNA binding (GO:0000049)